MNXR169725: reaction in the MetaNetX namespace

Reaction: an N-(1,2-saturated acyl)sphinganine + O2 + NADPH = an N-(2-hydroxyacyl)-sphinganine + NADP(+) + H2O
Not balanced or not checked.

The same reaction in each source database:
- Rhea 51660: an N-(1,2-saturated acyl)sphinganine + NADPH + O2 + H(+) = an N-(2-hydroxyacyl)-sphinganine + NADP(+) + H2O
